POLN (polymerase (DNA directed) nu)
Signalling relations curated in SPIKE. Organism: Homo sapiens.

Upstream: ATR activates (+) POLN by phosphorylation [Gohler 2011, PMID 21242293]
Downstream: POLN activates (+) TLS [Zietlow 2009, PMID 19908865] [Moldovan 2010, PMID 19995904]
Interacts with: RAD51 (IP) [PMID 19995904]; HELQ (IP) [PMID 19995904]; PCNA (IP) [PMID 19995904]; FANCI (IP) [PMID 19995904]; FANCD2 (IP) [PMID 19995904]; POLDIP2 (Y2H) [PMID 20554254]